Glycerol degradation via glycerol kinase pathway in Staphylococcus aureus (strain JH9)

Class: Polyol metabolism

Sub-pathway: sn-glycerol 3-phosphate from glycerol
Step 1 of 1: Glycerol kinase, gene glpK (SaurJH9_1359), UniProt A5ISI2, EC 2.7.1.30
  glycerol + ATP = sn-glycerol 3-phosphate + ADP + H(+) [RHEA:21644]
  Regulation: Activated by phosphorylation and inhibited by fructose 1,6-bisphosphate (FBP).
  Evidence for the pathway: by sequence model
